Relations of Homo sapiens NKD1 in Comparative Toxicogenomics Database, through Pathway Commons
This database curates links between chemicals and genes. Its gene-to-gene pairs are inferred by rule, often only because both genes are linked to the same chemical, so the cited papers may not show a direct effect.

NKD1 has its expression controlled by NOG [PMID 27188386].
NKD1 has its state changed by ADIPOQ [PMID 17962382, 19081562]; AKR1C3 [PMID 17962382, 19010312, 20036328]; BMP15 [PMID 17962382, 22366471]; BMP2 [PMID 17962382, 23313114]; CGA [PMID 17962382, 19501113, 20378682, 22451503]; CGB3 [PMID 8263139, 17962382, 18191855, 19368227, 20130263, 22429990 and 2 more]; CGB5 [PMID 8263139, 17962382, 18191855, 19368227, 20130263, 22429990 and 2 more]; CGB8 [PMID 8263139, 17962382, 18191855, 19368227, 20130263, 22429990 and 2 more]; COMT [PMID 15288375, 17962382]; CYP19A1 [PMID 9435150, 16024248, 16030167, 16054388, 16569475, 17962382 and 4 more]; CYP1A1 [PMID 17962382, 31374317]; CYP2C19 [PMID 9714305, 17962382]; ESR1 [PMID 16061840, 17962382]; ESR2 [PMID 17962382]; ESRRA [PMID 17962382, 20351196]; FGF8 [PMID 17962382]; FGF9 [PMID 17962382, 22798350]; FSHB [PMID 8263139, 17028438, 17962382, 18535249, 19081562, 19501113 and 12 more]; GDF9 [PMID 17962382, 22366471]; HSD17B1 [PMID 16054388, 17962382, 18855374]; HSD17B12 [PMID 16166196, 17280614, 17641292, 17962382]; HSD17B2 [PMID 16054388, 17962382]; HSD17B4 [PMID 16054388, 17962382]; HSD17B7 [PMID 16054388, 17962382]; IGF1 [PMID 17656051, 17962382, 19081562, 21239528, 21315524, 22798350 and 2 more].
NKD1 has its state changed by IGF2 [PMID 17962382, 24055520]; LHB [PMID 8263139, 17962382, 19394185, 23433069]; NAMPT [PMID 17962382, 23315983]; PRL [PMID 2943108, 12650681, 17962382]; SULT1E1 [PMID 17962382]; TGFB1 [PMID 17962382, 18635743]; TNF [PMID 16030167, 17962382].
NKD1 is affected by 17beta-estradiol [PMID 17962382, 19484750, 20106945, 31614463]; Aflatoxin B2 alpha [PMID 30157460]; Arsenic [PMID 25304211]; N(alpha)-methyl-L-tryptophan [PMID 31054353]; Resveratrol [PMID 23557933]; XAV939 [PMID 24534281]; aflatoxin B1 [PMID 30157460]; aldehyde [PMID 25014914]; aristolochic acid A [PMID 33212167]; arsenite(3-) [PMID 23974009]; benzo[a]pyrene [PMID 20106945, 21632981, 26238291, 27901495]; benzo[a]pyrene diol epoxide I [PMID 26238291]; benzo[e]pyrene [PMID 30157460]; bis(2-ethylhexyl) phthalate [PMID 31163220]; bisphenol A [PMID 30903817, 31601247]; butanal [PMID 26079696]; caffeine [PMID 35688186]; casticin [PMID 27862857]; copper(II) sulfate [PMID 19549813]; cyclosporin A [PMID 25562108]; dicrotophos [PMID 28302478]; dorsomorphin [PMID 27188386]; hydrogen peroxide [PMID 23410634]; hydroquinone O-beta-D-glucopyranoside [PMID 17103032]; leflunomide [PMID 28988120].
NKD1 is affected by lithium chloride [PMID 24534281]; menadione [PMID 23410634]; methapyrilene [PMID 30157460]; niclosamide [PMID 22576131, 24534281]; panobinostat [PMID 26272509, 27188386]; pentanal [PMID 26079696]; propanal [PMID 26079696]; silicon dioxide [PMID 25895662]; tamoxifen [PMID 17962382]; tert-butyl hydroperoxide [PMID 23410634]; trichostatin A [PMID 26272509, 27188386]; triclosan [PMID 30510588]; valproic acid [PMID 20546886, 21427059, 23179753, 24383497, 26272509, 27188386 and 1 more]; vorinostat [PMID 26272509, 27188386]; xylitol [PMID 32275922].
NKD1 is in a complex with ESR1; ESR2; NCOA1; NCOA2; NCOA3.